Putative thiamine transporter YOR071C (NRT1, YOR071C, UniProt Q08485)

Organism: Saccharomyces cerevisiae S288C
Location: Membrane; Multi-pass membrane protein
General function: Involved in nucleobase transmembrane transporter activity
Specific function: Responsible for intake of thiamine

Metabolites
Thiamine; hydron

Gene Ontology
Component: cell part; membrane
Function: substrate-specific transmembrane transporter activity; nucleobase, nucleoside, nucleotide and nucleic acid transmembrane transporter activity; nucleobase transmembrane transporter activity; transporter activity; transmembrane transporter activity
Process: nucleobase, nucleoside, nucleotide and nucleic acid transport; transmembrane transport; establishment of localization; transport

References
PMID 9133743, PMID 9169874, PMID 18407956